dapper
KEGG ortholog K22154
Symbol: DACT

Diseases
* Townes-Brocks syndrome (H00573)

Functional classification
* KEGG Orthology (KO) > Not Included in Pathway or Brite > Unclassified: signaling and cellular processes > Signaling proteins

Genes in model organisms
* Homo sapiens (human): DACT3, DACT2, DACT1
* Mus musculus (house mouse): Dact2, Dact1, Dact3
* Rattus norvegicus (rat): Dact2, Dact3, Dact1
* Danio rerio (zebrafish): dact3b, dact3a, dact2, dact1

References
* Yau TO et al. HDPR1, a novel inhibitor of the WNT/beta-catenin signaling, is frequently downregulated in hepatocellular carcinoma: involvement of methylation-mediated gene silencing. Oncogene 24:1607-14 (2005) doi:10.1038/sj.onc.1208340
* Jia Y et al. Epigenetic regulation of DACT2, a key component of the Wnt signalling pathway in human lung cancer. J Pathol 230:194-204 (2013) doi:10.1002/path.4073
* Jiang X et al. DACT3 is an epigenetic regulator of Wnt/beta-catenin signaling in colorectal cancer and is a therapeutic target of histone modifications. Cancer Cell 13:529-41 (2008) doi:10.1016/j.ccr.2008.04.019
